Organism: Homo sapiens
Source: DisGeNet, disease

Members (2):
EFEMP2, FBLN5

Category: Cutis laxa, recessive, type I